Organism: Yersinia pestis bv. Antiqua (strain Nepal516)

Member: Bifunctional protein GlmU, gene glmU (YPN_3976), UniProt Q1CCH7, EC 2.7.7.23, 2.3.1.157
  alpha-D-glucosamine 1-phosphate + acetyl-CoA = N-acetyl-alpha-D-glucosamine 1-phosphate + CoA + H(+) [RHEA:13725]
  N-acetyl-alpha-D-glucosamine 1-phosphate + UTP + H(+) = UDP-N-acetyl-alpha-D-glucosamine + diphosphate [RHEA:13509]
  Cofactors: Mg(2+)
  Location: Cytoplasm
  Evidence for the pathway: by sequence model

Pathway: LPS lipid A biosynthesis (bacterial outer membrane biogenesis) in Yersinia pestis bv. Antiqua (strain Nepal516).
